A compound

## Properties
- Formula: C39H61NO14
- Exact mass: 767.4092
- Mol weight: 767.8999
- Sequence: 0 Etk  1 Mad  2 Mad  3 Mad  4 Mad  5 Mak  6 Mak  7 Mtk  8 Man 9 Man  10 Mak  11 Mae  12 Man  13 Mak  14 Etn
- Type: PK
- Organism: Streptomyces diastaticus
- Gene: RimA [UP:Q6T2B9]

Name of this compound: Rimocidine
KEGG compound C15821

## Cross-references
- CAS: 1393-12-0
- PubChem: 47205146
- ChEBI: 80106
- NIKKAJI: J1.933.401E
